MNXR116936: RXN-11432.c

Reaction: (Z)-1-(L-cysteinylglycin-S-yl)-N-hydroxy-omega-(methylsulfanyl)hexan-1-imine + L-glutamate = (Z)-1-(glutathion-S-yl)-N-hydroxy-omega-(methylsulfanyl)hexan-1-imine + H2O
Mass and charge balanced.
Compounds:
- (Z)-1-(L-cysteinylglycin-S-yl)-N-hydroxy-omega-(methylsulfanyl)hexan-1-imine (MNXM10376; metacycM:CPD-12397), C12H23N3O4S2, charge 0, SMILES CSCCCCC/C(=N/O)SC[C@H]([NH3+])C(=O)NCC(=O)[O-]
- L-glutamate (MNXM741173; chebi:29985), C5H8NO4, charge -1, SMILES [NH3+][C@@H](CCC(=O)[O-])C(=O)[O-]
- (Z)-1-(glutathion-S-yl)-N-hydroxy-omega-(methylsulfanyl)hexan-1-imine (MNXM10377; metacycM:CPD-12396), C17H29N4O7S2, charge -1, SMILES CSCCCCC/C(=N/O)SC[C@H](NC(=O)CC[C@H]([NH3+])C(=O)[O-])C(=O)NCC(=O)[O-]
- H2O (WATER; mnx:WATER), H2O, charge 0, SMILES [H]O[H]
EC numbers: 3.4.19.16 (glucosinolate gamma-glutamyl hydrolase)

The same reaction in each source database:
- MetaCyc RXN-11432: (Z)-1-(glutathion-S-yl)-N-hydroxy-omega-(methylsulfanyl)hexan-1-imine + H2O => (Z)-1-(L-cysteinylglycin-S-yl)-N-hydroxy-omega-(methylsulfanyl)hexan-1-imine + L-glutamate
- ModelSEED rxn21821 (RXN-11432.c): H2O + 6-methylthiohexylhydroximoyl-glutathione = L-Glutamate + 6-methylthiohexylhydroximoyl-cysteinylglycine
